Equation: pyridinium-3,5-dicarboxylate mononucleotide + [LarE protein]-L-cysteine + ATP = [LarE protein]-dehydroalanine + pyridinium-3-carboxylate-5-thiocarboxylate mononucleotide + AMP + diphosphate + H(+)
Left side:
- pyridinium-3,5-dicarboxylate mononucleotide [pyridinium-3,5-biscarboxylate mononucleotide(3−)]: CHEBI:137353; formula C12H11NO11P, charge -3; SMILES O=C([O-])c1cc(C(=O)[O-])c[n+]([C@@H]2O[C@H](COP(=O)([O-])[O-])[C@@H](O)[C@H]2O)c1
- [LarE protein]-L-cysteine: GENERIC:13982; reactive part L-cysteine residue (CHEBI:29950)
- ATP [ATP(4−)]: CHEBI:30616; formula C10H12N5O13P3, charge -4; SMILES Nc1ncnc2c1ncn2[C@@H]1O[C@H](COP(=O)([O-])OP(=O)([O-])OP(=O)([O-])[O-])[C@@H](O)[C@H]1O
Right side:
- [LarE protein]-dehydroalanine: GENERIC:13985; reactive part dehydroalanine residue (CHEBI:90873)
- pyridinium-3-carboxylate-5-thiocarboxylate mononucleotide [pyridinium-3-carboxylate-5-thiocarboxylate mononucleotide(3−)]: CHEBI:138330; formula C12H11NO10PS, charge -3; SMILES O=C([O-])c1cc(C(=O)[S-])c[n+]([C@@H]2O[C@H](COP(=O)([O-])[O-])[C@@H](O)[C@H]2O)c1
- AMP [adenosine 5'-monophosphate(2−)]: CHEBI:456215; formula C10H12N5O7P, charge -2; SMILES Nc1ncnc2c1ncn2[C@@H]1O[C@H](COP(=O)([O-])[O-])[C@@H](O)[C@H]1O
- diphosphate [diphosphate(3−)]: CHEBI:33019; formula HO7P2, charge -3; SMILES O=P([O-])([O-])OP(=O)([O-])O
- H(+) [hydron]: CHEBI:15378; formula H, charge 1; SMILES [H+]
Reaction SMILES (left to right): O=C([O-])C1=CC(C(=O)[O-])=C[N+]([C@@H]2O[C@H](COP(=O)([O-])[O-])[C@@H](O)[C@H]2O)=C1.*N[C@@H](CS)C(*)=O.NC1=NC=NC2=C1N=CN2[C@@H]1O[C@H](COP(=O)([O-])OP(=O)([O-])OP(=O)([O-])[O-])[C@@H](O)[C@H]1O>>*NC(=C)C(*)=O.O=C([O-])C1=C[N+]([C@@H]2O[C@H](COP(=O)([O-])[O-])[C@@H](O)[C@H]2O)=CC(C(=O)[S-])=C1.NC1=NC=NC2=C1N=CN2[C@@H]1O[C@H](COP(=O)([O-])[O-])[C@@H](O)[C@H]1O.O=P([O-])([O-])OP(=O)([O-])O.[H+]
Status: approved, chemically balanced.

Enzymes curated in Swiss-Prot (1 proteins, 1 organisms):
- Lactiplantibacillus plantarum (strain ATCC BAA-793 / NCIMB 8826 / WCFS1) (Lactobacillus plantarum): larE (F9UST4; experimental; PMID:27114550)

Literature: PMID:27114550

Enzyme classification: EC 4.4.1.37, intrinsic cysteine-dependent pyridinium-3,5-bisthiocarboxylic acid mononucleotide synthase
Cross-references: MetaCyc RXN-19046
Comment: Multi-step reaction: RHEA:54760 + RHEA:54764 + RHEA:54768
Rhea entry RHEA:54788.
